Regulon: Cobalamin regulon
Species: Synechococcus sp. JA-3-3Ab
Database: RegPrecise 3
Biological process: Cobalamin biosynthesis
Effector: Adenosylcobalamin
Regulator family: RF00174
Regulog: Cobalamin - Cyanobacteria
Regulator type: RNA regulatory element
Size: 6 genes in 3 operons
Method: comparative genomics reconstruction; positions are relative to the first gene's start codon

Regulated operons:
- btuB-cfrX-cbiW-CYA_1105. Element: GAGGAAAGCCGTGCC... at -182 (score 46.7). Genes: btuB (CYA_1108): Outer membrane vitamin B12 receptor BtuB; cfrX (CYA_1107): Predicted cobalamin biosynthesis-related protein; cbiW (CYA_1106): Putative ferredoxin; CYA_1105: Hypothetical protein.
- cbiX. Element: GGGCTTGGTGAACGG... at -172 (score 38.1). Genes: cbiX (CYA_2373): Sirohydrochlorin cobaltochelatase (EC 4.99.1.3).
- metE. Element: TAGGATAAAGTCTAC... at -612 (score 45.8). Genes: metE (CYA_0167): 5-methyltetrahydropteroyltriglutamate--homocysteine methyltransferase (EC 2.1.1.14).
